Reaction: 3-Vinylbacteriochlorophyllide a (MNXM725997) + H2O (WATER) = 3-Hydroxyethylbacteriochlorophyllide a (MNXM740451)
Mass and charge balanced.

The same reaction in each source database:
- KEGG: 3-Vinylbacteriochlorophyllide a + H2O <=> 3-Hydroxyethylbacteriochlorophyllide a
- ModelSEED: H2O + 3-Vinylbacteriochlorophyllide a = 3-Hydroxyethylbacteriochlorophyllide a

Names: 3-hydroxyethylbacteriochlorophyllide-a hydro-lyase (3-vinylbacteriochlorophyllide-a-forming); R09054; chlorophyllide a 3(1)-hydratase
EC numbers: 4.2.1.-; 4.2.1.165 (chlorophyllide a 3(1)-hydratase)
Source identifiers: KEGG R09054, ModelSEED rxn15924
MetaNetX MNXR112506
